hydroxycinnamic acid serotonin amides biosynthesis

9 reactions in ModelSEED biochemistry, ordered through shared intermediates.

1. L-Tryptophan decarboxy-lyase (rxn00484): L-Tryptophan + H+ => CO2 + Tryptamine. EC 4.1.1.105, 4.1.1.28
2. RXN-8707.c (rxn25087): O2 + H+ + Tryptamine + NADH-P-OR-NOP <=> H2O + Serotonin + NAD-P-OR-NOP. EC 1.14.13.-
3. RXN-8709.c (rxn25094): Caffeoyl-CoA + Serotonin <=> CoA + H+ + caffeic acid serotonin amide. dG'0 -6.6 +/- 0.5 kcal/mol (eQuilibrator)
4. RXN-8710.c (rxn25095): Feruloyl-CoA + Serotonin <=> CoA + H+ + ferulic acid serotonin amide. dG'0 -5.4 +/- 0.6 kcal/mol (eQuilibrator)
5. RXN-8711.c (rxn25096): 4-Coumaroyl-CoA + Serotonin <=> CoA + H+ + p-coumaric acid serotonin amide. EC 2.3.1.M35; dG'0 -6.6 +/- 0.5 kcal/mol (eQuilibrator)
6. RXN-8712.c (rxn25097): Cinnamoyl-CoA + Serotonin <=> CoA + H+ + cinnamic acid serotonin amide. dG'0 -6.7 +/- 0.5 kcal/mol (eQuilibrator)
7. RXN-8707.c.metaexp.NADP_NADPH (rxn37361): NADPH + O2 + H+ + Tryptamine => H2O + NADP + Serotonin. EC 1.14.13.-
8. RXN-8707.c.metaexp.NAD_NADH (rxn37362): NADH + O2 + H+ + Tryptamine => H2O + NAD + Serotonin. EC 1.14.13.-
9. unnamed reaction (rxn46529): O2 + Tryptamine + Reduced flavin <=> H2O + H+ + Serotonin + Flavin

Classes: Nitrogen-Containing Secondary Compound Biosynthesis; Secondary Metabolite Biosynthesis